Ortholog: 7-alpha-hydroxysteroid dehydrogenase
KEGG ortholog K00076
Symbol: hdhA
EC: 1.1.1.159

Pathways
Secondary bile acid biosynthesis (map00121)

Functional classification
Enzymes > 1. Oxidoreductases > 1.1  Acting on the CH-OH group of donors > 1.1.1  With NAD+ or NADP+ as acceptor > 1.1.1.159  7alpha-hydroxysteroid dehydrogenase

Genes in model organisms
Escherichia coli K-12 MG1655: hdhA
Mycobacterium tuberculosis H37Rv: Rv0927c

Cross-references
COG: COG1028
GO: 0008709

References
Yoshimoto T et al. Cloning and sequencing of the 7 alpha-hydroxysteroid dehydrogenase gene from Escherichia coli HB101 and characterization of the expressed enzyme. J Bacteriol 173:2173-9 (1991) PMID:2007545
